MNXR200374: reaction in the MetaNetX namespace

Reaction: (L-leucyl)adenylate (MNXM1560068) + a tRNALeu (MNXM90880) = AMP (MNXM728294) + an L-leucyl-[tRNALeu] (MNXM8390)
Not balanced or not checked.

The same reaction in each source database:
- MetaCyc RXN-23903: (L-leucyl)adenylate + a tRNALeu => an L-leucyl-[tRNALeu] + AMP + H+
